Organism: Homo sapiens

Regulation collected from pathway and interaction resources:
E2F1 (Transcription factor E2F1) activates [this gene product] [ACSN, SPIKE; PMID 15897325, 18319725]

Intercellular roles and location: intracellular

Target: RBM25
Identifier: P49756
Protein name: RNA-binding protein 25